Protein: HSPB1 (heat shock protein family B (small) member 1)
Species: Gallus gallus
Database: PhosphoSitePlus regulatory sites
Protein type: Chaperone; Heat shock protein; Motility/polarity/chemotaxis; SUMO LIGASE; SUMO ligase
UniProt: Q00649

Modified sites with a known effect (3):
- S15 phosphorylation: FTFLTSPsWEPFRDW | function: protein conformation | note: Mutations mimicking phosphorylation of sites single (S15D) and in combination  form high and low molecular oligomers and affect chaperone activity in vitro. | PMID 12429504
- S77 phosphorylation: SPYGRALsELSSGIS | function: protein conformation | note: Mutations mimicking phosphorylation of sites single (S15D) and in combination  form high and low molecular oligomers and affect chaperone activity in vitro. | PMID 12429504
- S81 phosphorylation: RALSELSsGISEIRQ | function: protein conformation | note: Mutations mimicking phosphorylation of sites single (S15D) and in combination  form high and low molecular oligomers and affect chaperone activity in vitro. | PMID 12429504
